Amino-acid metabolism: steps and enzymes across species

Class: Amino-acid metabolism. Curated in 17 organisms.

Members:
- Dehydrogenase/reductase SDR family member 6 (EC 1.1.1.-, 1.1.1.30, 1.1.1.104), 7 proteins: cis-4-hydroxy-L-proline + NAD(+) = 4-oxo-L-proline + NADH + H(+); (R)-3-hydroxybutanoate + NAD(+) = acetoacetate + NADH + H(+)
- N-fatty-acyl-amino acid synthase/hydrolase PM20D1 (EC 3.5.1.114, 3.5.1.14), 5 proteins: an N-acyl-L-amino acid + H2O = an L-alpha-amino acid + a carboxylate; an N-acyl-aromatic L-alpha-amino acid + H2O = an aromatic L-alpha-amino acid + a carboxylate; N-(5Z,8Z,11Z,14Z)-eicosatetraenoyl-glycine + H2O = (5Z,8Z,11Z,14Z)-eicosatetraenoate + glycine; N-hexadecanoyl-L-phenylalanine + H2O = hexadecanoate + L-phenylalanine; N-octadecanoyl-L-phenylalanine + H2O = octadecanoate + L-phenylalanine; N-(4Z,7Z,10Z,13Z,16Z,19Z-docosahexaenoyl)-L-phenylalanine + H2O = (4Z,7Z,10Z,13Z,16Z,19Z)-docosahexaenoate + L-phenylalanine; N-(9Z-octadecenoyl)-L-asparagine + H2O = L-asparagine + (9Z)-octadecenoate; (9Z)-octadecenoate + glycine = N-(9Z-octadecenoyl)glycine + H2O; N-(9Z-octadecenoyl)-L-lysine + H2O = L-lysine + (9Z)-octadecenoate; N-(9Z-octadecenoyl)-L-methionine + H2O = (9Z)-octadecenoate + L-methionine; N-(9Z-octadecenoyl)-L-serine + H2O = L-serine + (9Z)-octadecenoate; N-(9Z-octadecenoyl)-L-tryptophan + H2O = L-tryptophan + (9Z)-octadecenoate; N-(9Z-octadecenoyl)-L-tyrosine + H2O = L-tyrosine + (9Z)-octadecenoate; N-(9Z-octadecenoyl)-L-glutamine + H2O = L-glutamine + (9Z)-octadecenoate; N-(5Z,8Z,11Z,14Z-eicosatetraenoyl)-L-serine + H2O = (5Z,8Z,11Z,14Z)-eicosatetraenoate + L-serine; (5Z,8Z,11Z,14Z)-eicosatetraenoate + L-phenylalanine = N-(5Z,8Z,11Z,14Z-eicosatetraenoyl)-L-phenylalanine + H2O; N-(9Z-octadecenoyl)-L-leucine + H2O = L-leucine + (9Z)-octadecenoate; L-phenylalanine + (9Z)-octadecenoate = N-(9Z-octadecenoyl)-L-phenylalanine + H2O
- L-tyrosine decarboxylase (EC 4.1.1.25, 4.1.1.-), 3 proteins: L-tyrosine + H(+) = tyramine + CO2; L-dopa + H(+) = dopamine + CO2
- Aspartate ammonia-lyase (EC 4.3.1.1), 1 protein: L-aspartate = fumarate + NH4(+)
- L-propargylglycine--L-glutamate ligase (EC 6.3.2.-), 1 protein: L-propargylglycine + L-glutamate + ATP = L-gamma-glutamyl-L-propargylglycine + ADP + phosphate + H(+)
- L-2-amino-4-chloropent-4-enoate dechlorinase/desaturase (EC 4.5.1.-), 1 protein: L-2-amino-4-chloropent-4-enoate = L-propargylglycine + chloride + H(+)
- 4-chloro-allylglycine synthase (EC 1.14.99.-), 1 protein: 4-chloro-L-lysine + AH2 + O2 = L-2-amino-4-chloropent-4-enoate + formaldehyde + A + NH4(+) + H2O
- L-lysine 4-chlorinase (EC 1.14.20.-), 1 protein: L-lysine + chloride + 2-oxoglutarate + O2 + H(+) = 4-chloro-L-lysine + succinate + CO2 + H2O
- L-gamma-glutamyl-L-propargylglycine hydroxylase (EC 1.14.11.-), 1 protein: L-gamma-glutamyl-L-propargylglycine + 2-oxoglutarate + O2 = L-gamma-glutamyl-(3R)-L-beta-ethynylserine + succinate + CO2
- N-acetyl-S-hydroxy-L-cysteine reductase (EC 1.8.4.-), 1 protein: N-acetyl-S-hydroxy-L-cysteine + AH2 = N-acetyl-L-cysteine + A + H2O
- N-acetyl-S-alkylcysteine sulfoxide monooxygenase (EC 1.14.14.-), 1 protein: (R)-N-acetyl-S-benzyl-L-cysteine sulfoxide + FMNH2 + O2 = N-acetyl-S-hydroxy-L-cysteine + benzaldehyde + FMN + H2O + H(+)
- N-acetyl-S-alkylcysteine monooxygenase (EC 1.14.14.-), 1 protein: N-acetyl-S-benzyl-L-cysteine + FMNH2 + O2 = (R)-N-acetyl-S-benzyl-L-cysteine sulfoxide + FMN + H2O + H(+); N-acetyl-S-methyl-L-cysteine + FMNH2 + O2 = (R)-N-acetyl-S-methyl-L-cysteine sulfoxide + FMN + H2O + H(+)
- S-alkylcysteine N-acetyltransferase (EC 2.3.1.80), 1 protein: an S-substituted L-cysteine + acetyl-CoA = an N-acetyl-L-cysteine-S-conjugate + CoA + H(+); S-benzyl-L-cysteine + acetyl-CoA = N-acetyl-S-benzyl-L-cysteine + CoA + H(+); S-methyl-L-cysteine + acetyl-CoA = N-acetyl-S-methyl-L-cysteine + CoA + H(+)
- N-acetyl-L-cysteine deacetylase (EC 3.5.1.-), 1 protein: N-acetyl-L-cysteine + H2O = L-cysteine + acetate
- N-fatty-acyl-amino acid synthase/hydrolase PM20D1.1 (EC 3.5.1.114, 3.5.1.14), 1 protein: an N-acyl-L-amino acid + H2O = an L-alpha-amino acid + a carboxylate; an N-acyl-aromatic L-alpha-amino acid + H2O = an aromatic L-alpha-amino acid + a carboxylate; N-(5Z,8Z,11Z,14Z)-eicosatetraenoyl-glycine + H2O = (5Z,8Z,11Z,14Z)-eicosatetraenoate + glycine; N-hexadecanoyl-L-phenylalanine + H2O = hexadecanoate + L-phenylalanine; N-octadecanoyl-L-phenylalanine + H2O = octadecanoate + L-phenylalanine; N-(4Z,7Z,10Z,13Z,16Z,19Z-docosahexaenoyl)-L-phenylalanine + H2O = (4Z,7Z,10Z,13Z,16Z,19Z)-docosahexaenoate + L-phenylalanine; N-(9Z-octadecenoyl)-L-asparagine + H2O = L-asparagine + (9Z)-octadecenoate; (9Z)-octadecenoate + glycine = N-(9Z-octadecenoyl)glycine + H2O; N-(9Z-octadecenoyl)-L-lysine + H2O = L-lysine + (9Z)-octadecenoate; N-(9Z-octadecenoyl)-L-methionine + H2O = (9Z)-octadecenoate + L-methionine; N-(9Z-octadecenoyl)-L-serine + H2O = L-serine + (9Z)-octadecenoate; N-(9Z-octadecenoyl)-L-tryptophan + H2O = L-tryptophan + (9Z)-octadecenoate; N-(9Z-octadecenoyl)-L-tyrosine + H2O = L-tyrosine + (9Z)-octadecenoate; N-(9Z-octadecenoyl)-L-glutamine + H2O = L-glutamine + (9Z)-octadecenoate; N-(5Z,8Z,11Z,14Z-eicosatetraenoyl)-L-serine + H2O = (5Z,8Z,11Z,14Z)-eicosatetraenoate + L-serine; (5Z,8Z,11Z,14Z)-eicosatetraenoate + L-phenylalanine = N-(5Z,8Z,11Z,14Z-eicosatetraenoyl)-L-phenylalanine + H2O; N-(9Z-octadecenoyl)-L-leucine + H2O = L-leucine + (9Z)-octadecenoate; L-phenylalanine + (9Z)-octadecenoate = N-(9Z-octadecenoyl)-L-phenylalanine + H2O
- N-fatty-acyl-amino acid synthase/hydrolase PM20D1.2 (EC 3.5.1.114, 3.5.1.14), 1 protein: an N-acyl-L-amino acid + H2O = an L-alpha-amino acid + a carboxylate; an N-acyl-aromatic L-alpha-amino acid + H2O = an aromatic L-alpha-amino acid + a carboxylate; N-(5Z,8Z,11Z,14Z)-eicosatetraenoyl-glycine + H2O = (5Z,8Z,11Z,14Z)-eicosatetraenoate + glycine; N-hexadecanoyl-L-phenylalanine + H2O = hexadecanoate + L-phenylalanine; N-octadecanoyl-L-phenylalanine + H2O = octadecanoate + L-phenylalanine; N-(4Z,7Z,10Z,13Z,16Z,19Z-docosahexaenoyl)-L-phenylalanine + H2O = (4Z,7Z,10Z,13Z,16Z,19Z)-docosahexaenoate + L-phenylalanine; N-(9Z-octadecenoyl)-L-asparagine + H2O = L-asparagine + (9Z)-octadecenoate; (9Z)-octadecenoate + glycine = N-(9Z-octadecenoyl)glycine + H2O; N-(9Z-octadecenoyl)-L-lysine + H2O = L-lysine + (9Z)-octadecenoate; N-(9Z-octadecenoyl)-L-methionine + H2O = (9Z)-octadecenoate + L-methionine; N-(9Z-octadecenoyl)-L-serine + H2O = L-serine + (9Z)-octadecenoate; N-(9Z-octadecenoyl)-L-tryptophan + H2O = L-tryptophan + (9Z)-octadecenoate; N-(9Z-octadecenoyl)-L-tyrosine + H2O = L-tyrosine + (9Z)-octadecenoate; N-(9Z-octadecenoyl)-L-glutamine + H2O = L-glutamine + (9Z)-octadecenoate; N-(5Z,8Z,11Z,14Z-eicosatetraenoyl)-L-serine + H2O = (5Z,8Z,11Z,14Z)-eicosatetraenoate + L-serine; (5Z,8Z,11Z,14Z)-eicosatetraenoate + L-phenylalanine = N-(5Z,8Z,11Z,14Z-eicosatetraenoyl)-L-phenylalanine + H2O; N-(9Z-octadecenoyl)-L-leucine + H2O = L-leucine + (9Z)-octadecenoate; L-phenylalanine + (9Z)-octadecenoate = N-(9Z-octadecenoyl)-L-phenylalanine + H2O
- L-aspartate--L-methionine ligase (EC 6.3.2.-), 1 protein: L-aspartate + L-methionine + ATP = L-aspartyl-L-methionine + ADP + phosphate + H(+)
- L-tyrosine decarboxylase (EC 4.1.1.25), 1 protein: L-tyrosine + H(+) = tyramine + CO2; L-dopa + H(+) = dopamine + CO2
